Soil metabolome response to whole-ecosystem warming at the Spruce and Peatland Responses under Changing Environments experiment
Soil metabolome response to whole-ecosystem warming at the Spruce and Peatland Responses under Changing Environments experiment. Rachel M. Wilson, et al. Proc Natl Acad Sci U S A. 2021 Jun 22;118(25):e2004192118. PMC8237682, F5

Results of matching compounds and enzymes to the KEGG module database. We found three of the four compounds and at least one subunit from each of the enzymes involved in the GABA shunt pathway (A; https://www.genome.jp/kegg-bin/show_module?M00027) as well as many of the enzymes and molecules involved in different pathways of methanogenesis (B–D) including methylotrophic methanogenesis (https://www.genome.jp/kegg-bin/show_module?M00356), acetoclastic methanogenesis (https://www.genome.jp/kegg-bin/show_module?M00357), and hydrogenotrophic methanogenesis (https://www.genome.jp/kegg-bin/show_module?M00567). Filled ovals indicate compounds that were identified in our dataset by NMR or GC-MS; hatched pattern ovals indicate compounds for which a consistent m/z was found in the FTICR-MS data. Although not quantified by other techniques, the presence of acetate was inferred from low alphaC values in the surface consistent with acetoclastic methanogenesis indicating that acetate was present as a substrate. Filled arrows indicate the enzyme catalyzing that step was found in the proteomics dataset, while open arrows indicate the enzyme was not found.
